Relations of Homo sapiens 2',3'-cyclic GMP(1-) in HumanCyc, through Pathway Commons
Pathway Commons derived these pairs by rule from the database's reactions. Any PMIDs belong to those reactions, and may not test the pair.

2',3'-cyclic GMP(1-) is used to produce guanosine 2'-monophosphate(2-).